MPL: innate immunity interactions
Curated in InnateDB. Organism: Homo sapiens.

- MPL interacts with Cish (physical association). pull down, PMID 10517496